Reaction: Feruloyl-CoA <-> 5-Hydroxyferuloyl-CoA (SABIO-RK)
Pathways: Biosynthesis of secondary metabolites; Metabolic pathways; Phenylpropanoid biosynthesis
KEGG Reaction: R06584